# piperic acid synthase
KEGG ortholog K28806
Symbol: CYP719A37
EC: 1.14.19.-

Functional classification
- KEGG Orthology (KO) > Brite Hierarchies > Protein families: metabolism > Cytochrome P450
- Cytochrome P450 > Cytochrome P450, plant type > CYP719 family

References
- Schnabel A et al. Piper nigrum CYP719A37 Catalyzes the Decisive Methylenedioxy Bridge Formation in Piperine Biosynthesis. Plants (Basel) 10:plants10010128 (2021) doi:10.3390/plants10010128
